MNXR162868: Triacylglycerol acylhydrolase (18:1(9Z)/16:1(9Z)/18:1(9Z))

Reaction: Triacylglycerol (18:1(9Z)/16:1(9Z)/18:1(9Z)) + H2O = (9Z)-octadecenoate + 1,2-Diacyl-sn-glycerol (1-(9Z)-octadecenoyl,2-(9Z)-hexadecenoyl, 18:1(9Z)/16:1(9Z))
Not balanced or not checked.

The same reaction in each source database:
- BiGG TAGAH_OLE_HDE_OLE_c (Triacylglycerol acylhydrolase (18:1(9Z)/16:1(9Z)/18:1(9Z))): H+ + Octadecenoate (n-C18:1) + 1,2-Diacyl-sn-glycerol (1-(9Z)-octadecenoyl,2-(9Z)-hexadecenoyl, 18:1(9Z)/16:1(9Z)) = H2O H2O + Triacylglycerol (18:1(9Z)/16:1(9Z)/18:1(9Z))
